Organism: Streptococcus pyogenes serotype M18 (strain MGAS8232)

Sub-pathway: D-fructose 6-phosphate from N-acetylneuraminate
Step 3 of 5: N-acetylmannosamine-6-phosphate 2-epimerase, gene nanE (spyM18_0233), UniProt P65523, EC 5.1.3.9
  an N-acyl-D-mannosamine 6-phosphate => an N-acyl-D-glucosamine 6-phosphate [RHEA:23932]
  aldehydo-N-acetyl-D-mannosamine 6-phosphate => N-acetyl-D-glucosamine 6-phosphate [RHEA:25257]
  Function: Epimerase involved in the degradation of sialic acid. Converts N-acetylmannosamine-6-phosphate (ManNAc-6-P) to N-acetylglucosamine-6-phosphate (GlcNAc-6-P).
  Evidence for the pathway: by sequence model
Step 5 of 5: Glucosamine-6-phosphate deaminase, gene nagB (spyM18_1407), UniProt Q8P0E0, EC 3.5.99.6
  alpha-D-glucosamine 6-phosphate + H2O = beta-D-fructose 6-phosphate + NH4(+) [RHEA:12172]
  Evidence for the pathway: by sequence model

Pathway: N-acetylneuraminate degradation (amino-sugar metabolism) in Streptococcus pyogenes serotype M18 (strain MGAS8232).
